1,25-Dihydroxyvitamin D3-26,23-lactone
Organism: Homo sapiens

Receptors in cell-cell communication lists:
1. VDR (Vitamin D3 receptor): listed by MetaLinksDB; metabolite activation